trimetaphosphatase
Rhea reaction RHEA:11088

Enzyme classification: EC 3.6.1.2, trimetaphosphatase
Equation: trimetaphosphate + H2O = triphosphate + 2 H(+)
Left side:
- trimetaphosphate [cyclotriphosphate(3−)]: CHEBI:57801; formula O9P3, charge -3; SMILES O=P1([O-])OP(=O)([O-])OP(=O)([O-])O1
- H2O [water]: CHEBI:15377; formula H2O, charge 0; SMILES O
Right side:
- triphosphate [triphosphate(5−)]: CHEBI:18036; formula O10P3, charge -5; SMILES O=P([O-])([O-])OP(=O)([O-])OP(=O)([O-])[O-]
- 2 x H(+) [hydron]: CHEBI:15378; formula H, charge 1; SMILES [H+]
Reaction SMILES (left to right): O=P1([O-])OP(=O)([O-])OP(=O)([O-])O1.[H]O[H]>>O=P([O-])([O-])OP(=O)([O-])OP(=O)([O-])[O-].[H+].[H+]
Status: approved, chemically balanced.
Gene Ontology function: GO:0050351 trimetaphosphatase activity
Cross-references: MetaCyc TRIMETAPHOSPHATASE-RXN; KEGG R02504

Literature: PMID:13278311, PMID:13115420
